cmk to ypfD operon
Bacillus subtilis 168, SubtiWiki

Genes in order:
1. cmk (BSU_22890): cytidylate kinase (CMP, dCMP)
2. ypfD
